ERG25, methylsterol monooxygenase (Saccharomyces cerevisiae S288c)
============================================================

Lipid-related gene in the LIPID MAPS Proteome Database (LMP006993). Gene ID 852951. UniProt P53045.

Synonyms: -
EC Number: 1.14.13.72
Catalytic Activity: 3-beta-hydroxy-4-beta-methyl-5-alpha-cholest- 7-ene-4-alpha-carbaldehyde + NAD(P)H + O(2) = 3-beta-hydroxy-4- beta-methyl-5-alpha-cholest-7-ene-4-alpha-carboxylate + NAD(P)(+) + H(2)O.
Catalytic Activity: 4,4-dimethyl-5-alpha-cholest-7-en-3-beta-ol + NAD(P)H + O(2) = 4-beta-hydroxymethyl-4-alpha-methyl-5-alpha- cholest-7-en-3-beta-ol + NAD(P)(+) + H(2)O.
Catalytic Activity: 4-beta-hydroxymethyl-4-alpha-methyl-5-alpha- cholest-7-en-3-beta-ol + NAD(P)H + O(2) = 3-beta-hydroxy-4-beta- methyl-5-alpha-cholest-7-ene-4-alpha-carbaldehyde + NAD(P)(+) + 2 H(2)O.
Cofactor: Name=Fe cation; Xref=ChEBI:CHEBI:24875; Evidence={ECO:0000269 PubMed:8663358};
Function: Catalyzes the first step in the removal of the two C-4 methyl groups of 4,4-dimethylzymosterol. {ECO:0000269 PubMed:8663358}.
Pathway: Steroid biosynthesis; zymosterol biosynthesis; zymosterol from lanosterol: step 3/6.
Similarity: Belongs to the sterol desaturase family. {ECO:0000305}.
Subcellular Location: Endoplasmic reticulum membrane {ECO:0000305 PubMed:12119386, ECO:0000305 PubMed:15716577, ECO:0000305 PubMed:8663358}; Single-pass membrane protein {ECO:0000305 PubMed:12119386, ECO:0000305 PubMed:15716577, ECO:0000305 PubMed:8663358}.
Subunit: Heterotetramer of ERG25, ERG26, ERG27 and ERG28. ERG28 acts as a scaffold to tether ERG27 and other 4,4-demethylation- related enzymes, forming a demethylation enzyme complex, in the endoplasmic reticulum. Interacts with ERG27 and ERG28. {ECO:0000269 PubMed:12119386, ECO:0000269 PubMed:15995173}.
KEGG pathways: Steroid biosynthesis
BioCyc pathways: superpathway of ergosterol biosynthesis
Reactome pathways: Cholesterol biosynthesis
GO function: C-4 methylsterol oxidase activity (IDA); iron ion binding (IEA)
GO process: ergosterol biosynthetic process (IDA); fatty acid biosynthetic process (IEA)
GO component: endoplasmic reticulum membrane (IDA); integral component of membrane (IEA); plasma membrane (IDA)
Domains: Fatty_acid_hydroxylase